Curated chemical-gene interactions, Comparative Toxicogenomics Database
Organism: Rattus norvegicus

The compound binds to protein:
- Drd2 (PMID 8804920)

Compound: NCQ 298 (MeSH C064246)
